Organism: Xanthomonas campestris pv. campestris (strain 8004)

Member: Elongation factor P, gene efp (XC_1843), UniProt Q4UVL7
  Location: Cytoplasm
  Function: Involved in peptide bond synthesis. Alleviates ribosome stalling that occurs when 3 or more consecutive Pro residues or the sequence PPG is present in a protein, possibly by augmenting the peptidyl transferase activity of the ribosome. Modification of Lys-34 is required for alleviation.
  Evidence for the pathway: by sequence model
Member: Elongation factor protein EfpL, gene efpL (XC_2359), UniProt Q4UU61
  Location: Cytoplasm
  Function: Involved in peptide bond synthesis. Alleviates ribosome stalling at di-proline-containing sequences; in rare cases stalled nascent peptides lacking di-Pro can also be rescued.
  Evidence for the pathway: by sequence model

Pathway: polypeptide chain elongation (protein biosynthesis) in Xanthomonas campestris pv. campestris (strain 8004).
